KLF9 (KLF transcription factor 9)
Homo sapiens, OmniPath curated transcription factor targets

Targets, with the resources that list them (3):
- PDCD5 (programmed cell death 5): CollecTRI, DoRothEA, ExTRI, TRRUST; PMID 24173774
- PMAIP1 (phorbol-12-myristate-13-acetate-induced protein 1): CollecTRI, DoRothEA, TRRUST; PMID 22144178
- PGR (progesterone receptor): CollecTRI, DoRothEA, TRRUST; PMID 20463357
